EC 1.1.1.300: NADP-retinol dehydrogenase

Other names: all-trans retinal reductase; all-trans-retinol dehydrogenase; NADP(H)-dependent retinol dehydrogenase/reductase; retinol dehydrogenase [NADP(+)]
Class: Oxidoreductases (EC 1.-.-.-) > Acting on the CH-OH group of donors (EC 1.1.-.-) > With NAD(+) or NADP(+) as acceptor (EC 1.1.1.-)
Reaction catalysed:
- all-trans-retinol + NADP(+) = all-trans-retinal + NADPH + H(+)
Rhea reactions: all-trans-retinol + NADP(+) = all-trans-retinal + NADPH + H(+) (RHEA:25033)
Comments:
- Greater catalytic efficiency in the reductive direction.
- This observation, and the enzyme's localization at the entrance to the mitochondrial matrix, suggest that it may function to protect mitochondria against oxidative stress associated with the highly reactive retinal produced from dietary beta-carotene by EC 1.13.11.63.
- Km-values for NADP(+) and NADPH are at least 800-fold lower than those for NAD(+) and NADH.
- This enzyme differs from EC 1.1.1.105 which prefers NAD(+) and NADH.
- Formerly EC 1.1.1.n2.
Pathways recorded on its proteins:
- Cofactor metabolism; retinol metabolism (19)

Swiss-Prot proteins (38 in 10 organisms):
- Bos taurus (Bovine): AKR1B1 (P16116), DHRS3 (O77769), DHRS4 (Q8SPU8), RDH10 (Q8HZT6), RDH12 (P59837), RDH14 (Q17QW3), RDH8 (Q9N126)
- Danio rerio (Zebrafish) (Brachydanio rerio): rdh10a (A1L1W4), rdh10b (Q7T2D1)
- Drosophila melanogaster (Fruit fly): Ar1 (M9PF61)
- Homo sapiens (Human): AKR1B10 (O60218), AKR1B15 (C9JRZ8), AKR1B1 (P15121), DHRS3 (O75911), RDH10 (Q8IZV5), RDH11 (Q8TC12), RDH12 (Q96NR8), RDH13 (Q8NBN7), RDH14 (Q9HBH5), RDH8 (Q9NYR8)
- Mus musculus (Mouse): Akr1b1 (P45376), Dhrs3 (O88876), Dhrs4 (Q99LB2), Rdh10 (Q8VCH7), Rdh11 (Q9QYF1), Rdh12 (Q8BYK4), Rdh13 (Q8CEE7), Rdh14 (Q9ERI6)
- Oryctolagus cuniculus (Rabbit): AKR1B1 (P15122), DHRS4 (Q9GKX2)
- Rattus norvegicus (Rat): Akr1b1 (P07943), Dhrs4 (Q8VID1), Rdh10 (Q80ZF7)
- Sus scrofa (Pig): AKR1B1 (P80276), DHRS4 (Q8WNV7)
- Xenopus laevis (African clawed frog): rdh10-a (Q6DCT3), rdh10-b (Q6NRV4)
- Xenopus tropicalis (Western clawed frog) (Silurana tropicalis): rdh10 (Q5XGF7)
